Cisplatin (part 28 of 34)
Homo sapiens, Comparative Toxicogenomics Database, MeSH D002945

- Cisplatin promotes the reaction [Fluorouracil results in decreased cell population proliferation], in Stomach, Tumor Cells, Cultured (PMID 12884094)
- Cisplatin promotes the reaction [Penicillamine results in decreased cell population proliferation], in Lung, Cell Line, Tumor (PMID 22914438)
- Cisplatin promotes the reaction [Proadifen results in decreased cell population proliferation], in Ovary, Cell Line, Tumor (PMID 26721606)
- Cisplatin promotes the reaction [pyrrolidine dithiocarbamic acid results in decreased cell population proliferation], in Lung, Cell Line, Tumor (PMID 25070243)
- Cisplatin promotes the reaction [S63845 results in decreased cell population proliferation], in Breast, Cell Line, Tumor (PMID 37760451)
- Cisplatin results in decreased cell population proliferation, in Mesenchymal Stem Cells, Cells, Cultured (PMID 20723315)
- Cisplatin results in decreased cell population proliferation, in Cervix Uteri, Cell Line, Tumor (PMID 18058806, 25801007)
- Cisplatin results in decreased cell population proliferation, in Ovary, Cell Line, Tumor (PMID 17320769, 24471873, 24994473)
- Cisplatin results in decreased cell population proliferation, in Pancreas (PMID 16357177)
- Cisplatin results in decreased cell population proliferation, in Thyroid Gland, Cell Line, Tumor (PMID 19448140)
- Cisplatin results in decreased cell population proliferation, in Skin, Tumor Cells, Cultured (PMID 12213288)
- Cisplatin results in decreased cell population proliferation, in Cell Line, Tumor (PMID 15728126)
- Cisplatin results in decreased cell population proliferation, in Stomach, Tumor Cells, Cultured (PMID 12884094)
- Cisplatin results in decreased cell population proliferation, in Epithelial Cells, Cell Line, Tumor (PMID 17557286)
- Cisplatin results in decreased cell population proliferation, in Human Umbilical Vein Endothelial Cells (PMID 17557286)
- Cisplatin results in decreased cell population proliferation, in Pancreas, Cell Line, Tumor (PMID 11590323)
- Cisplatin results in decreased cell population proliferation, in Epithelium, Cell Line, Tumor (PMID 19351772)
- Cisplatin results in decreased cell population proliferation, in HT29 Cells (PMID 22091836, 24060681, 25179160)
- Cisplatin results in decreased cell population proliferation, in Testis, Embryonic Stem Cells, Cell Line, Tumor (PMID 23300844)
- Cisplatin results in decreased cell population proliferation, in HEK293 Cells (PMID 23603837, 27543423)
- Cisplatin results in decreased cell population proliferation, in HeLa Cells (PMID 23603837, 25993309)
- Cisplatin results in decreased cell population proliferation, in Neuroglia, Cell Line, Tumor (PMID 23603837)
- Cisplatin results in decreased cell population proliferation, in Germ Cells, Cell Line, Tumor (PMID 23603837)
- Cisplatin results in decreased cell population proliferation, in MCF-7 Cells (PMID 22091836, 25993309, 30300626)
- Cisplatin results in decreased cell population proliferation, in Breast, Cell Line, Tumor (PMID 22091836, 30300626, 37760451)
- Cisplatin results in decreased cell population proliferation, in Lung, Cell Line, Tumor (PMID 22085405, 22914438, 32562082)
- Cisplatin results in decreased cell population proliferation, in Hep G2 Cells (PMID 24799992, 24960055)
- Cisplatin results in decreased cell population proliferation, in Hepatocytes, Cell Line, Tumor (PMID 24960055)
- Cisplatin results in decreased cell population proliferation, in Esophagus, Cell Line, Tumor (PMID 24886082, 25684395)
- Cisplatin results in decreased cell population proliferation, in Jurkat Cells (PMID 26391003)
- Cisplatin results in decreased cell population proliferation, in Blood, Cell Line, Tumor (PMID 26391003)
- Cisplatin results in decreased cell population proliferation, in Prostate, Cell Line, Tumor (PMID 27543423)
- Cisplatin results in decreased cell population proliferation, in Stomach, Cell Line, Tumor (PMID 27417252, 35179410)
- Cisplatin results in decreased cell population proliferation, in Epidermis, Cell Line, Tumor (PMID 25993309)
- Cisplatin results in decreased cell population proliferation, in Kidney, Cell Line, Transformed (PMID 27888128)
- Cisplatin results in decreased cell population proliferation, in A549 Cells (PMID 27270317, 32562082, 36924737)
- Cisplatin results in increased cell population proliferation, in Colon, Cell Line, Tumor (PMID 26656794)
- Decitabine promotes the reaction [Cisplatin results in decreased cell population proliferation], in HEK293 Cells (PMID 27543423)
- Dinitrochlorobenzene promotes the reaction [Cisplatin results in decreased cell population proliferation], in Lung, Cell Line, Tumor (PMID 22085405)
- hexabromocyclododecane inhibits the reaction [Cisplatin results in decreased cell population proliferation], in Hep G2 Cells (PMID 24960055)
- hexabromocyclododecane inhibits the reaction [Cisplatin results in decreased cell population proliferation], in Hepatocytes, Cell Line, Tumor (PMID 24960055)
- hypericin inhibits the reaction [Cisplatin results in decreased cell population proliferation], in Ovary, Cell Line, Tumor (PMID 24994473)
- [MAPK15 protein results in increased susceptibility to Cisplatin] which results in decreased cell population proliferation, in Lung, Cell Line, Tumor (PMID 36425765)
- Melatonin inhibits the reaction [Cisplatin results in decreased cell population proliferation], in Hep G2 Cells (PMID 24799992)
- Metformin inhibits the reaction [Cisplatin results in decreased cell population proliferation], in Esophagus, Cell Line, Tumor (PMID 24886082)
- [NEAT1 protein affects the susceptibility to Cisplatin] which affects cell population proliferation, in A549 Cells (PMID 30291867)
- [NNT protein inhibits the reaction [NNT protein modified form results in decreased susceptibility to Cisplatin]] which results in decreased cell population proliferation, in A549 Cells (PMID 36336710)
- Penicillamine promotes the reaction [Cisplatin results in decreased cell population proliferation], in Lung, Cell Line, Tumor (PMID 22914438)
- Polychlorinated Biphenyls inhibits the reaction [Cisplatin results in decreased cell population proliferation], in Hep G2 Cells (PMID 24960055)
- Polychlorinated Biphenyls inhibits the reaction [Cisplatin results in decreased cell population proliferation], in Hepatocytes, Cell Line, Tumor (PMID 24960055)
- PTEN protein affects the reaction [3-amino-6-(4-(methylsulfonyl)phenyl)-N-phenylpyrazine-2-carboxamide promotes the reaction [Cisplatin results in decreased cell population proliferation]], in Breast, Cell Line, Tumor (PMID 37802411)
- [PTEN protein affects the susceptibility to [Cisplatin co-treated with 3-amino-6-(4-(methylsulfonyl)phenyl)-N-phenylpyrazine-2-carboxamide]] which affects cell population proliferation, in Breast, Cell Line, Tumor (PMID 37802411)
- [Quercetin co-treated with Cisplatin] results in decreased cell population proliferation, in Pleural Cavity, Cell Line, Tumor (PMID 27514524)
- S63845 promotes the reaction [Cisplatin results in decreased cell population proliferation], in Breast, Cell Line, Tumor (PMID 37760451)
- [Sirolimus co-treated with Cisplatin] results in decreased cell population proliferation, in Pleura, Epithelial Cells, Tumor Cells, Cultured (PMID 19853261)
- [Sirolimus co-treated with Cisplatin] results in decreased cell population proliferation, in HeLa Cells (PMID 26201060)
- [Sirolimus co-treated with Cisplatin] results in decreased cell population proliferation, in Cervix Uteri, Cell Line, Tumor (PMID 26201060)
- [Sorafenib co-treated with Cisplatin] results in decreased cell population proliferation, in Hep G2 Cells (PMID 18819900)
- Suramin inhibits the reaction [Cisplatin promotes the reaction [Clodronic Acid results in decreased cell population proliferation]], in Thyroid Gland, Cell Line, Tumor (PMID 19448140)
- Suramin promotes the reaction [Cisplatin results in decreased cell population proliferation], in Thyroid Gland, Cell Line, Tumor (PMID 19448140)
- [Thalidomide co-treated with Cisplatin] results in decreased cell population proliferation, in Epithelial Cells, Cell Line, Tumor (PMID 17557286)
- [Thalidomide co-treated with Cisplatin] results in decreased cell population proliferation, in Human Umbilical Vein Endothelial Cells (PMID 17557286)
- TNF protein promotes the reaction [Cisplatin results in decreased cell population proliferation], in Lung, Cell Line, Tumor (PMID 36425765)
- TP73 protein affects the reaction [Cisplatin results in decreased cell population proliferation], in Breast, Cell Line, Tumor (PMID 37760451)
- Tretinoin promotes the reaction [Cisplatin results in decreased cell population proliferation], in Pancreas, Cell Line, Tumor (PMID 11590323)
- trichostatin A promotes the reaction [Cisplatin results in decreased cell population proliferation], in Prostate, Cell Line, Tumor (PMID 27543423)
- [Valproic Acid co-treated with Cisplatin co-treated with Pemetrexed] results in decreased cell population proliferation (PMID 19351772)
- Cisplatin results in decreased cell redox homeostasis, in Kidney, HEK293 Cells (PMID 22271272)
- [Cisplatin results in decreased cell redox homeostasis] which results in decreased abundance of Antioxidants, in Kidney, HEK293 Cells (PMID 22271272)
- Emodin inhibits the reaction [Cisplatin results in decreased cell redox homeostasis], in Kidney, HEK293 Cells (PMID 22271272)
- Emodin inhibits the reaction [[Cisplatin results in decreased cell redox homeostasis] which results in decreased abundance of Antioxidants], in Kidney, HEK293 Cells (PMID 22271272)
- 2-aminoethyl diphenylborinate inhibits the reaction [Hydrogen Peroxide promotes the reaction [[Cisplatin affects cellular calcium ion homeostasis] which results in increased abundance of Calcium]], in Brain, Cell Line, Tumor (PMID 35395232)
- 2-aminoethyl diphenylborinate inhibits the reaction [Hydrogen Peroxide promotes the reaction [Eicosapentaenoic Acid promotes the reaction [[Cisplatin affects cellular calcium ion homeostasis] which results in increased abundance of Calcium]]], in Brain, Cell Line, Tumor (PMID 35395232)
- Cisplatin affects cellular calcium ion homeostasis, in Brain, Cell Line, Tumor (PMID 35395232)
- Cisplatin affects cellular calcium ion homeostasis, in Intestine, Large, Cell Line, Tumor, Intracellular Space (PMID 31255669)
- [Cisplatin affects cellular calcium ion homeostasis] which results in increased abundance of Calcium, in Brain, Cell Line, Tumor (PMID 35395232)
- [Cisplatin affects cellular calcium ion homeostasis] which results in increased abundance of Calcium, in Intestine, Large, Cell Line, Tumor, Intracellular Space (PMID 31255669)
- Eicosapentaenoic Acid promotes the reaction [[Cisplatin affects cellular calcium ion homeostasis] which results in increased abundance of Calcium], in Brain, Cell Line, Tumor (PMID 35395232)
- Hydrogen Peroxide promotes the reaction [[Cisplatin affects cellular calcium ion homeostasis] which results in increased abundance of Calcium], in Brain, Cell Line, Tumor (PMID 35395232)
- Hydrogen Peroxide promotes the reaction [Eicosapentaenoic Acid promotes the reaction [[Cisplatin affects cellular calcium ion homeostasis] which results in increased abundance of Calcium]], in Brain, Cell Line, Tumor (PMID 35395232)
- isoliensinine promotes the reaction [[Cisplatin affects cellular calcium ion homeostasis] which results in increased abundance of Calcium], in Intestine, Large, Cell Line, Tumor, Intracellular Space (PMID 31255669)
- neferine promotes the reaction [[Cisplatin affects cellular calcium ion homeostasis] which results in increased abundance of Calcium], in Intestine, Large, Cell Line, Tumor, Intracellular Space (PMID 31255669)
- Cisplatin affects cellular copper ion homeostasis, in Kidney Tubules, Proximal, Cell Line (PMID 38462020)
- Cisplatin affects cellular iron ion homeostasis, in Kidney Tubules, Proximal, Epithelial Cells, Cell Line, Transformed (PMID 34785303)
- Cisplatin affects cellular iron ion homeostasis, in Colon, Cell Line, Tumor, Intracellular Space (PMID 39053794)
- [Cisplatin affects cellular iron ion homeostasis] which results in increased abundance of Iron, in Kidney Tubules, Proximal, Epithelial Cells, Cell Line, Transformed (PMID 34785303)
- [Cisplatin affects cellular iron ion homeostasis] which results in increased abundance of Iron, in Colon, Cell Line, Tumor, Intracellular Space (PMID 39053794)
- ferrostatin-1 inhibits the reaction [[[Ropivacaine co-treated with Cisplatin] affects cellular iron ion homeostasis] which results in increased abundance of Iron], in Colon, Cell Line, Tumor, Intracellular Space (PMID 39053794)
- ferrostatin-1 inhibits the reaction [[[Ropivacaine results in increased susceptibility to Cisplatin] which affects cellular iron ion homeostasis] which results in increased abundance of Iron], in Colon, Cell Line, Tumor, Intracellular Space (PMID 39053794)
- gap 27 peptide inhibits the reaction [[Cisplatin affects cellular iron ion homeostasis] which results in increased abundance of Iron], in Kidney Tubules, Proximal, Epithelial Cells, Cell Line, Transformed (PMID 34785303)
- GJA1 protein affects the reaction [[Cisplatin affects cellular iron ion homeostasis] which results in increased abundance of Iron], in Kidney Tubules, Proximal, Epithelial Cells, Cell Line, Transformed (PMID 34785303)
- liproxstatin-1 inhibits the reaction [[[Ropivacaine co-treated with Cisplatin] affects cellular iron ion homeostasis] which results in increased abundance of Iron], in Colon, Cell Line, Tumor, Intracellular Space (PMID 39053794)
- liproxstatin-1 inhibits the reaction [[[Ropivacaine results in increased susceptibility to Cisplatin] which affects cellular iron ion homeostasis] which results in increased abundance of Iron], in Colon, Cell Line, Tumor, Intracellular Space (PMID 39053794)
- [Ropivacaine co-treated with Cisplatin] affects cellular iron ion homeostasis, in Colon, Cell Line, Tumor, Intracellular Space (PMID 39053794)
- [[Ropivacaine co-treated with Cisplatin] affects cellular iron ion homeostasis] which results in increased abundance of Iron, in Colon, Cell Line, Tumor, Intracellular Space (PMID 39053794)
- Ropivacaine promotes the reaction [[Cisplatin affects cellular iron ion homeostasis] which results in increased abundance of Iron], in Colon, Cell Line, Tumor, Intracellular Space (PMID 39053794)
- [Ropivacaine results in increased susceptibility to Cisplatin] which affects cellular iron ion homeostasis, in Colon, Cell Line, Tumor, Intracellular Space (PMID 39053794)
- [[Ropivacaine results in increased susceptibility to Cisplatin] which affects cellular iron ion homeostasis] which results in increased abundance of Iron, in Colon, Cell Line, Tumor, Intracellular Space (PMID 39053794)
- 2-aminoethyl diphenylborinate inhibits the reaction [Eicosapentaenoic Acid promotes the reaction [Cisplatin results in decreased cellular metabolic process]], in Brain, Cell Line, Tumor (PMID 35395232)
- 3-amino-6-(4-(methylsulfonyl)phenyl)-N-phenylpyrazine-2-carboxamide promotes the reaction [Cisplatin results in decreased cellular metabolic process], in MCF-7 Cells (PMID 37802411)
- 3-amino-6-(4-(methylsulfonyl)phenyl)-N-phenylpyrazine-2-carboxamide promotes the reaction [Cisplatin results in decreased cellular metabolic process], in Breast, Cell Line, Tumor (PMID 37802411)
- 3-methyladenine inhibits the reaction [ginsenoside Rg3 inhibits the reaction [Cisplatin results in decreased cellular metabolic process]], in Kidney Tubules, Cell Line (PMID 34423507)
- 4-amylcinnamoylanthranilic acid inhibits the reaction [Eicosapentaenoic Acid promotes the reaction [Cisplatin results in decreased cellular metabolic process]], in Brain, Cell Line, Tumor (PMID 35395232)
- 6-chloro-2,3,4,9-tetrahydro-1H-carbazole-1-carboxamide inhibits the reaction [Nicotinamide Mononucleotide inhibits the reaction [[NNT protein inhibits the reaction [NNT protein modified form results in decreased susceptibility to Cisplatin]] which results in decreased cellular metabolic process]], in A549 Cells (PMID 36336710)
- acetyl-11-ketoboswellic acid inhibits the reaction [Cisplatin results in decreased cellular metabolic process], in Bronchi, Epithelial Cells, Cell Line (PMID 32562082)
- acetyl-11-ketoboswellic acid promotes the reaction [Cisplatin results in decreased cellular metabolic process], in A549 Cells (PMID 32562082)
- acetyl-11-ketoboswellic acid promotes the reaction [Cisplatin results in decreased cellular metabolic process], in Lung, Cell Line, Tumor (PMID 32562082)
- Acetylcysteine inhibits the reaction [Berberine promotes the reaction [Cisplatin results in decreased cellular metabolic process]], in Lung, Cell Line, Tumor (PMID 36070022)
- Acetylcysteine inhibits the reaction [Cisplatin results in decreased cellular metabolic process], in Mesangial Cells, Cells, Cultured (PMID 29962303)
- Acetylcysteine inhibits the reaction [Cisplatin results in decreased cellular metabolic process], in HEK293 Cells (PMID 34533242)
- afuresertib promotes the reaction [Cisplatin results in decreased cellular metabolic process], in Epithelium, Cell Line, Tumor (PMID 28960945)
- benzyloxycarbonylvalyl-alanyl-aspartyl fluoromethyl ketone inhibits the reaction [Cisplatin results in decreased cellular metabolic process], in Fibroblasts, Cell Line, Tumor (PMID 32238696)
- benzyloxycarbonylvalyl-alanyl-aspartyl fluoromethyl ketone inhibits the reaction [Cisplatin results in decreased cellular metabolic process], in Kidney Tubules, Proximal, Epithelial Cells, Cell Line, Transformed (PMID 34785303)
- benzyloxycarbonylvalyl-alanyl-aspartyl fluoromethyl ketone inhibits the reaction [Cisplatin results in decreased cellular metabolic process], in Kidney Tubules, Proximal, Cell Line, Transformed (PMID 30804470)
- Berberine promotes the reaction [Cisplatin results in decreased cellular metabolic process], in Lung, Cell Line, Tumor (PMID 36070022)
- brusatol promotes the reaction [Cisplatin results in decreased cellular metabolic process], in Lung, Cell Line, Tumor (PMID 33465425)
- Cadmium Chloride inhibits the reaction [Cisplatin results in decreased cellular metabolic process], in A549 Cells (PMID 28302721)
- Cadmium Chloride inhibits the reaction [Cisplatin results in decreased cellular metabolic process], in Lung, Cell Line, Tumor (PMID 28302721)
- [Cadmium Chloride results in decreased susceptibility to Cisplatin] inhibits the reaction [Cisplatin results in decreased cellular metabolic process], in A549 Cells (PMID 28302721)
- calpeptin inhibits the reaction [Cisplatin results in decreased cellular metabolic process], in Esophagus, Cell Line, Tumor (PMID 35525317)
- Cannabidiol promotes the reaction [Cisplatin results in decreased cellular metabolic process], in Epithelial Cells, Cell Line, Tumor (PMID 33244087)
- Cannabidiol promotes the reaction [Cisplatin results in decreased cellular metabolic process], in Endometrium, Cell Line, Tumor (PMID 32751388)
- CAPN1 protein affects the reaction [Cisplatin results in decreased cellular metabolic process], in Esophagus, Cell Line, Tumor (PMID 35525317)
- CAPN2 protein affects the reaction [Cisplatin results in decreased cellular metabolic process], in Esophagus, Cell Line, Tumor (PMID 35525317)
- Carbidopa inhibits the reaction [Cisplatin results in decreased cellular metabolic process], in Kidney Tubules, Proximal, Cell Line (PMID 34560070)
- CCAR1 protein affects the reaction [Cisplatin results in decreased cellular metabolic process], in Breast, Cell Line, Tumor (PMID 32024692)
- CEP 8983 promotes the reaction [Cisplatin results in decreased cellular metabolic process], in A549 Cells (PMID 23410825)
- Chloroquine promotes the reaction [[Cisplatin co-treated with Gefitinib] results in decreased cellular metabolic process], in Lung, Cell Line, Tumor (PMID 25979647)
- [Cisplatin co-treated with 3-amino-6-(4-(methylsulfonyl)phenyl)-N-phenylpyrazine-2-carboxamide] results in decreased cellular metabolic process, in Breast, Cell Line, Tumor (PMID 37802411)
- [Cisplatin co-treated with 7-hydroxycoumarin] results in decreased cellular metabolic process, in HL-60 Cells (PMID 33522649)
- [Cisplatin co-treated with 7-hydroxycoumarin] results in decreased cellular metabolic process, in HeLa Cells (PMID 33522649)
- [Cisplatin co-treated with AM1172] results in decreased cellular metabolic process, in Neurons, Cell Line, Tumor (PMID 39828184)
- [Cisplatin co-treated with AM1172] results in decreased cellular metabolic process, in Brain, Cell Line, Tumor (PMID 39828184)
- [Cisplatin co-treated with Arsenic Trioxide] results in decreased cellular metabolic process, in Liver, Cell Line, Tumor (PMID 33634982)
- [Cisplatin co-treated with Cannabidiol] results in decreased cellular metabolic process, in Neurons, Cell Line, Tumor (PMID 39828184)
- [Cisplatin co-treated with Gefitinib] results in decreased cellular metabolic process, in Lung, Cell Line, Tumor (PMID 25979647)
- Cisplatin inhibits the reaction [Cannabidiol results in decreased cellular metabolic process], in Brain, Cell Line, Tumor (PMID 39828184)
- Cisplatin inhibits the reaction [Plant Extracts results in decreased cellular metabolic process], in Breast, Cell Line, Tumor (PMID 29940172)
- Cisplatin promotes the reaction [3-((6-(2-methoxyphenyl)pyrimidin-4-yl)amino)phenyl)methane sulfonamide results in decreased cellular metabolic process], in Brain, Cell Line, Tumor (PMID 31594641)
- Cisplatin promotes the reaction [afuresertib results in decreased cellular metabolic process], in Epithelium, Cell Line, Tumor (PMID 28960945)
- Cisplatin promotes the reaction [AM1172 results in decreased cellular metabolic process], in Neurons, Cell Line, Tumor (PMID 39828184)
- Cisplatin promotes the reaction [brusatol results in decreased cellular metabolic process], in Lung, Cell Line, Tumor (PMID 33465425)
- Cisplatin promotes the reaction [Cannabidiol results in decreased cellular metabolic process], in Endometrium, Cell Line, Tumor (PMID 32751388)
- Cisplatin promotes the reaction [Disulfiram results in decreased cellular metabolic process], in MCF-7 Cells (PMID 34182011)
- Cisplatin promotes the reaction [Disulfiram results in decreased cellular metabolic process], in Breast, Cell Line, Tumor (PMID 34182011)
- Cisplatin promotes the reaction [Dronabinol results in decreased cellular metabolic process], in Breast, Cell Line, Tumor (PMID 29940172)
- Cisplatin promotes the reaction [selenocystine results in decreased cellular metabolic process], in Hep G2 Cells (PMID 39461470)
- Cisplatin promotes the reaction [selenocystine results in decreased cellular metabolic process], in Hepatocytes, Cell Line, Tumor (PMID 39461470)
- Cisplatin promotes the reaction [xanthohumol results in decreased cellular metabolic process], in A549 Cells (PMID 35259468)
- Cisplatin promotes the reaction [xanthohumol results in decreased cellular metabolic process], in Lung, Cell Line, Tumor (PMID 35259468)
- Cisplatin results in decreased cellular metabolic process, in Epithelium, Cell Line, Tumor (PMID 28960945)
- Cisplatin results in decreased cellular metabolic process, in HeLa Cells (PMID 18468580, 31303961, 31306688)
- Cisplatin results in decreased cellular metabolic process, in Cervix Uteri, Cell Line, Transformed (PMID 31303961)
- Cisplatin results in decreased cellular metabolic process, in A549 Cells (PMID 23410825, 25979647, 28302721)
- Cisplatin results in decreased cellular metabolic process, in KB Cells (PMID 18468580)
- Cisplatin results in decreased cellular metabolic process, in HT29 Cells (PMID 18468580, 36460226)
- Cisplatin results in decreased cellular metabolic process, in Lung, Cell Line, Tumor (PMID 25979647, 28302721, 32562082)
- Cisplatin results in decreased cellular metabolic process, in MCF-7 Cells (PMID 31077746, 36893906, 37802411)
- Cisplatin results in decreased cellular metabolic process, in Kidney Tubules, Proximal, Cell Line, Transformed (PMID 30804470, 31076804, 39182635)
- Cisplatin results in decreased cellular metabolic process, in Breast, Cell Line, Tumor (PMID 29940172, 32024692, 36893906)
- Cisplatin results in decreased cellular metabolic process, in Fibroblasts, Cell Line, Tumor (PMID 32238696)
- Cisplatin results in decreased cellular metabolic process, in Kidney Tubules, Cell Line (PMID 34423507)
- Cisplatin results in decreased cellular metabolic process, in Prostate, Cell Line, Tumor (PMID 33757793)
- Cisplatin results in decreased cellular metabolic process, in HL-60 Cells (PMID 33522649)
- Cisplatin results in decreased cellular metabolic process, in Bronchi, Epithelial Cells, Cell Line (PMID 32562082)
- Cisplatin results in decreased cellular metabolic process, in Liver, Cell Line, Tumor (PMID 33634982)
- Cisplatin results in decreased cellular metabolic process, in Bone and Bones, Cell Line, Tumor (PMID 32762018, 37700640)
- Cisplatin results in decreased cellular metabolic process, in Mesangial Cells, Cells, Cultured (PMID 29962303)
- Cisplatin results in decreased cellular metabolic process, in Epithelial Cells, Cell Line, Tumor (PMID 33244087)
- Cisplatin results in decreased cellular metabolic process, in Endometrium, Cell Line, Tumor (PMID 32751388)
- Cisplatin results in decreased cellular metabolic process, in Kidney Tubules, Proximal, Cell Line (PMID 34560070, 35279909)
- Cisplatin results in decreased cellular metabolic process, in Kidney Tubules, Proximal, Epithelial Cells, Cell Line, Transformed (PMID 34785303)
- Cisplatin results in decreased cellular metabolic process, in Stomach, Cell Line, Tumor (PMID 35179410)
- Cisplatin results in decreased cellular metabolic process, in Cervix Uteri, Cell Line, Tumor (PMID 35569513, 36336213)
- Cisplatin results in decreased cellular metabolic process, in Esophagus, Cell Line, Tumor (PMID 35525317)
- Cisplatin results in decreased cellular metabolic process, in Brain, Cell Line, Tumor (PMID 35395232)
- Cisplatin results in decreased cellular metabolic process, in Hep G2 Cells (PMID 32918990, 36122806, 39461470)
- Cisplatin results in decreased cellular metabolic process, in Liver, Cell Line (PMID 37399938)
- Cisplatin results in decreased cellular metabolic process, in Intestine, Large, Cell Line, Tumor (PMID 31255669)
- Cisplatin results in decreased cellular metabolic process, in Ovary, Cell Line, Tumor (PMID 29567272)
- Cisplatin results in decreased cellular metabolic process, in Chondrocytes, Cell Line, Transformed (PMID 37497868)
- Cisplatin results in decreased cellular metabolic process, in Bronchi, Epithelial Cells, Cell Line, Transformed (PMID 37956922)
- Cisplatin results in decreased cellular metabolic process, in Caco-2 Cells (PMID 38437957)
- Cisplatin results in decreased cellular metabolic process, in Nasopharynx, Cell Line, Tumor (PMID 38219984)
- Cisplatin results in decreased cellular metabolic process, in Kidney Tubules, Epithelial Cells, Cell Line (PMID 32856486)
- Cisplatin results in decreased cellular metabolic process, in Hepatocytes, Cell Line, Tumor (PMID 39461470)
- Cisplatin results in decreased cellular metabolic process, in Colon, Cell Line, Tumor (PMID 39053794)
- Cisplatin results in decreased cellular metabolic process, in MDA-MB-231 Cells (PMID 38830565)
- Cisplatin results in decreased cellular metabolic process, in HEK293 Cells (PMID 34533242, 39182635)
- [Cisplatin results in decreased cellular metabolic process] which results in increased ferroptosis, in Kidney Tubules, Proximal, Epithelial Cells, Cell Line, Transformed (PMID 34785303)
- Clorgyline inhibits the reaction [Cisplatin results in decreased cellular metabolic process], in Kidney Tubules, Proximal, Cell Line (PMID 34560070)
- Eicosapentaenoic Acid promotes the reaction [Cisplatin results in decreased cellular metabolic process], in Brain, Cell Line, Tumor (PMID 35395232)
- ERCC1 protein affects the reaction [Cisplatin results in decreased cellular metabolic process], in A549 Cells (PMID 33164868)
- Esketamine promotes the reaction [Cisplatin results in decreased cellular metabolic process], in Nasopharynx, Cell Line, Tumor (PMID 38219984)
- ferrostatin-1 inhibits the reaction [Cisplatin results in decreased cellular metabolic process], in Kidney Tubules, Proximal, Epithelial Cells, Cell Line, Transformed (PMID 34785303)
- ferrostatin-1 inhibits the reaction [[Cisplatin results in decreased cellular metabolic process] which results in increased ferroptosis], in Kidney Tubules, Proximal, Epithelial Cells, Cell Line, Transformed (PMID 34785303)
- gap 27 peptide inhibits the reaction [Cisplatin results in decreased cellular metabolic process], in Kidney Tubules, Proximal, Epithelial Cells, Cell Line, Transformed (PMID 34785303)
- gap 27 peptide inhibits the reaction [[Cisplatin results in decreased cellular metabolic process] which results in increased ferroptosis], in Kidney Tubules, Proximal, Epithelial Cells, Cell Line, Transformed (PMID 34785303)
- ginsenoside Rg3 inhibits the reaction [Cisplatin results in decreased cellular metabolic process], in Kidney Tubules, Cell Line (PMID 34423507)
- GJA1 protein affects the reaction [Cisplatin results in decreased cellular metabolic process], in Kidney Tubules, Proximal, Epithelial Cells, Cell Line, Transformed (PMID 34785303)
- GJA1 protein affects the reaction [[Cisplatin results in decreased cellular metabolic process] which results in increased ferroptosis], in Kidney Tubules, Proximal, Epithelial Cells, Cell Line, Transformed (PMID 34785303)
- GSK2656157 inhibits the reaction [rosamultin inhibits the reaction [Cisplatin results in decreased cellular metabolic process]], in HEK293 Cells (PMID 34533242)
- INCB054329 promotes the reaction [Cisplatin results in decreased cellular metabolic process], in Ovary, Cell Line, Tumor (PMID 29567272)
- isoliensinine promotes the reaction [Cisplatin results in decreased cellular metabolic process], in Intestine, Large, Cell Line, Tumor (PMID 31255669)
